SynGO synapse annotation of Ncan
Organism: Mus musculus
Type: Gene Ontology causal activity model
Rationale: The electron micrograph (Fig. 2A) of MFC layer 2/3 at P18 shows immunogold labeling of Neurocan near the plasma membrane adjacent to a spine (Sp) and axon terminal. Fig 2D shows Neurocan labeling adjacent to axon terminals (AT) at P18. Fig. 2E depicts Neurocan labeling at neck of spine (Sp) and near excitatory synapses at P80. The antibody specificity is confirmed in Fig. 2F.. Experimental description: "C57BL/6 WT mice (P18 and P80) were anesthetized and perfused transcardially with phosphate buffer..." p.2

Annotated activities:
1. activity of Ncan [electron microscopy, immunodetection assay: PMID 30356641]
   occurs in: perisynaptic extracellular matrix (part of glutamatergic synapse (part of cerebral cortex)) [PMID 30356641]

Gene products: Ncan